OptFlux repository model iCAC490: Valine and leucine and isoleucine biosynthesis
Organism: Clostridium acetobutylicum ATCC 824
15 reactions and 7 genes.

reaction | equation | compartment | EC | gene rule | PMID
R03968: 2-Isopropylmalate hydro-lyase | 0.07 H+ + (2S)-2-Isopropylmalate <-> H2O + 2-Isopropylmaleate | cytoplasm | 4.2.1.33 | CAC3172|CAC3173 | -
R04001: 3-Isopropylmalate hydro-lyase | 0.07 H+ + (2R,3S)-3-Isopropylmalate <-> H2O + 2-Isopropylmaleate | cytoplasm | 4.2.1.33 | CAC3172|CAC3173 | -
R04426: 3-Isopropylmalate:NAD+ oxidoreductase | NAD+ + (2R,3S)-3-Isopropylmalate <-> NADH + 1.03 H+ + (2S)-2-Isopropyl-3-oxosuccinate | cytoplasm | 1.1.1.85 | CAC3171 | -
R01652: NaN | H+ + (2S)-2-Isopropyl-3-oxosuccinate -> CO2 + 4-Methyl-2-oxopentanoate | cytoplasm | - | Unassigned | -
R01090: L-Leucine:2-oxoglutarate aminotransferase | L-Glutamate + 0.04 H+ + 4-Methyl-2-oxopentanoate <-> 2-Oxoglutarate + L-Leucine | cytoplasm | 2.6.1.6, 2.6.1.42 | CAC1479 | -
R02199: L-Isoleucine:2-oxoglutarate aminotransferase | 2-Oxoglutarate + L-Isoleucine <-> L-Glutamate + 0.05 H+ + (S)-3-Methyl-2-oxopentanoic acid | cytoplasm | 2.6.1.42 | CAC1479 | -
R04441: (R)-2,3-Dihydroxy-3-methylbutanoate hydro-lyase | H2O + 3-Methyl-2-oxobutanoic acid -> H+ + 2,3-Dihydroxy-3-methylbutanoate + (R)-2,3-Dihydroxy-3-methylbutanoate | cytoplasm | 4.2.1.9 | CAC3170|CAC3604 | -
R05068: (R)-2,3-Dihydroxy-3-methylpentanoate:NADP+ oxidoreductase | NADP+ + 2,3-Dihydroxy-3-methylpentanoate <-> NADPH + H+ + (R)-3-Hydroxy-3-methyl-2-oxopentanoate | cytoplasm | 1.1.1.86 | CAC0091 | -
R05069: (S)-2-Aceto-2-hydroxybutanoate:NADP+ oxidoreductase (isomerizing) | (S)-2-Aceto-2-hydroxybutanoate <-> (R)-3-Hydroxy-3-methyl-2-oxopentanoate | cytoplasm | 1.1.1.86, 5.4.99.3 | CAC0091 | -
R05070: (R)-2,3-Dihydroxy-3-methylpentanoate hydro-lyase | 2,3-Dihydroxy-3-methylpentanoate -> H2O + (S)-3-Methyl-2-oxopentanoic acid | cytoplasm | 4.2.1.9 | CAC3170|CAC3604 | -
R05071: (S)-2-Acetolactate methylmutase | 2-Acetolactate <-> 3-Hydroxy-3-methyl-2-oxobutanoic acid | cytoplasm | 1.1.1.86, 5.4.99.3 | CAC0091 | -
R04440: (R)-2,3-Dihydroxy-3-methylbutanoate:NADP+ oxidoreductase | NADPH + 3-Hydroxy-3-methyl-2-oxobutanoic acid -> NADP+ + 2,3-Dihydroxy-3-methylbutanoate + (R)-2,3-Dihydroxy-3-methylbutanoate | cytoplasm | 1.1.1.86 | CAC0091 | -
R04672: (S)-2-Acetolactate pyruvate-lyase (carboxylating) | Thiamin diphosphate + 2-Acetolactate <-> Pyruvate + 2-(alpha-Hydroxyethyl)thiamine diphosphate | cytoplasm | 2.2.1.6 | CAC3169|CAC3176|CAC3652 | -
R07399: NaN | H2O + Pyruvate + Acetyl-CoA <-> CoA + 0.98 H+ + (R)-2-Methylmalate | cytoplasm | 2.3.1.182 | Unassigned | -
R04673: (S)-2-Aceto-2-hydroxybutanoate pyruvate-lyase (carboxylating) | 2-Oxobutanoate + 2-(alpha-Hydroxyethyl)thiamine diphosphate <-> Thiamin diphosphate + (S)-2-Aceto-2-hydroxybutanoate | cytoplasm | 2.2.1.6 | CAC3169|CAC3176|CAC3652 | -